MNXR112144: 2-(3'-methylthio)propylmalate hydroxymutase

Reaction: 2-(3-methylsulfanyl)propylmalate = 3-(3-methylsulfanyl)propylmalate
Mass and charge balanced.
Compounds:
- 2-(3-methylsulfanyl)propylmalate (MNXM3443; chebi:58817), C8H12O5S, charge -2, SMILES CSCCCC(O)(CC(=O)[O-])C(=O)[O-]
- 3-(3-methylsulfanyl)propylmalate (MNXM5503; chebi:133501), C8H12O5S, charge -2, SMILES CSCCCC(C(=O)[O-])C(O)C(=O)[O-]
EC numbers: 4.2.1.170 (2-(omega-methylthio)alkylmalate dehydratase); 5.4.4.-

The same reaction in each source database:
- KEGG R08624 (2-(3'-methylthio)propylmalate hydroxymutase): 2-(3'-Methylthio)propylmalic acid <=> 3-(3'-Methylthio)propylmalic acid
- MetaCyc RXNQT-4164: 2-[(3'-methylsulfanyl)propyl]malate => 3-[(3'-methylsulfanyl)propyl]malate
- Rhea 50644: 2-(3-methylsulfanyl)propylmalate = 3-(3-methylsulfanyl)propylmalate
- ModelSEED rxn14248 (2-(3'-methylthio)propylmalate hydroxymutase; R08624): 2-(3'-Methylthio)propylmalate = 3-(3'-Methylthio)propylmalate
